Organism: Desulfotalea psychrophila (strain LSv54 / DSM 12343)

Sub-pathway: D-glyceraldehyde 3-phosphate and beta-D-fructose 6-phosphate from D-ribose 5-phosphate and D-xylulose 5-phosphate (non-oxidative stage)
Step 2 of 3: Transaldolase, gene tal (DP0428), UniProt Q6AR67, EC 2.2.1.2
  D-sedoheptulose 7-phosphate + D-glyceraldehyde 3-phosphate = D-erythrose 4-phosphate + beta-D-fructose 6-phosphate [RHEA:17053]
  Location: Cytoplasm
  Evidence for the pathway: by sequence model

Pathway: pentose phosphate pathway (carbohydrate degradation) in Desulfotalea psychrophila (strain LSv54 / DSM 12343).
